MetaCyc pathway: blasticidin S biosynthesis

10 reactions in ModelSEED biochemistry, ordered through shared intermediates.

1. rxn00362 | Cytidine-5'-monophosphate phosphoribohydrolase | H2O + CMP <=> ribose-5-phosphate + Cytosine | EC 3.2.2.10
2. rxn41538 | unnamed reaction | UDPglucuronate + Cytosine <=> UDP + H+ + cytosyl-beta-D-glucuronate | dG'0 0.7 +/- 0.7 kcal/mol (eQuilibrator)
3. rxn48417 | unnamed reaction | Acceptor + cytosyl-beta-D-glucuronate <=> Donor-H2 + cytosyl-4'-dehydro-beta-D-glucuronate
4. rxn47588 | unnamed reaction | H+ + Aminated-Amine-Donors + cytosyl-4'-dehydro-beta-D-glucuronate <=> Deaminated-Amine-Donors + cytosyl-4'-amino-beta-D-glucuronate
5. rxn45522 | unnamed reaction | cytosinine => cytosyl-4'-amino-beta-D-glucuronate
6. rxn46285 | unnamed reaction | L-Arginine <=> (3S)-5-{[amino(iminio)methyl]amino}-3-ammoniopentanoate | EC 5.4.3.-
7. rxn42674 | unnamed reaction | ATP + cytosinine + (3S)-5-{[amino(iminio)methyl]amino}-3-ammoniopentanoate <=> ADP + Phosphate + H+ + demethylblasticidin S | dG'0 -5.1 +/- 0.5 kcal/mol (eQuilibrator)
8. rxn40928 | unnamed reaction | ATP + L-Leucine + demethylblasticidin S <=> ADP + Phosphate + H+ + L-leucyl-demethyl-blasticidin S
9. rxn47331 | unnamed reaction | S-Adenosyl-L-methionine + L-leucyl-demethyl-blasticidin S <=> S-Adenosyl-homocysteine + H+ + L-leucyl-blasticidin S
10. rxn45595 | unnamed reaction | H2O + L-leucyl-blasticidin S <=> L-Leucine + Blasticidin S

Classes: Antibiotic Biosynthesis; Secondary Metabolite Biosynthesis